MNXR111077: sinapoyl aldehyde:NADP oxidoreductase

Reaction: 2 H(+) (MNXM1) + (E)-sinapate (MNXM726760) + NADPH (MNXM738702) = (E)-sinapaldehyde (MNXM2283) + NADP(+) (MNXM5) + H2O (WATER)
Mass and charge balanced.
EC numbers: 1.2.1; 1.2.1.68 (coniferyl-aldehyde dehydrogenase)

The same reaction in each source database:
- KEGG R07442 (sinapoyl aldehyde:NADP oxidoreductase): Sinapoyl aldehyde + NADP+ + H2O <=> Sinapate + NADPH + H+
- MetaCyc RXN-8014: sinapaldehyde + NADP+ + H2O => 2 H+ + sinapate + NADPH
- ModelSEED rxn05143 (sinapoyl aldehyde:NADP oxidoreductase; R07442): H2O + NADP + Sinapaldehyde = NADPH + 2 H+ + Sinapate
